Biotin metabolism in Xanthomonas oryzae
Subsystem of Konduru2020 - Genome-scale metabolic reconstruction and in silico analysis of rice leaf blight pathogen, Xanthomonas oryzae (BioModels MODEL1912100001), a genome-scale metabolic model of Xanthomonas oryzae. It holds 8 reactions and 5 genes.

reaction | equation | compartment | EC | gene rule | PMID
6-carboxyhexanoate-CoA ligase | ATP + CoA + Pimelate -> AMP + Pimeloyl-CoA + Diphosphate | cytosol or cell or cytosol | 6.2.1.14 | - | -
8-amino-7-oxononanoate synthase | L-Alanine + H+ + Pimeloyl-CoA <-> 8-Amino-7-oxononanoate + CO2 + CoA | cytosol or cell or cytosol | 2.3.1.47 | XOO0456 | -
Adenosylmethionine-8-amino-7-oxononanoate transaminase | 8-Amino-7-oxononanoate + S-Adenosyl-L-methionine <-> S-Adenosyl-4-methylthio-2-oxobutanoate + 7,8-Diaminononanoate | cytosol or cell or cytosol | 2.6.1.62 | XOO1787 | -
Dethiobiotin synthase | ATP + CO2 + 7,8-Diaminononanoate <-> ADP + Dethiobiotin + 3 H+ + Phosphate | cytosol or cell or cytosol | 6.3.3.3 | XOO0767 | -
Biotin synthase | 2 S-Adenosyl-L-methionine + Dethiobiotin + Sulfur <-> Biotin + 2 5'-Deoxyadenosine + H+ + 2 L-Methionine | cytosol or cell or cytosol | 2.8.1.6 | XOO0455 | -
Biotin acetyl CoA carboxylase ligase | ATP + Biotin + H+ -> Biotinyl-5'-AMP + Diphosphate | cytosol or cell or cytosol | 6.3.4.15 | XOO0428 | -
BACLIG | Apo-[carboxylase] + Biotinyl-5'-AMP <-> AMP + H+ + holo-[carboxylase] | cytosol or cell or cytosol | 6.3.4.9 | XOO0428 | -
CHCL | ATP + CoA + Pimelate -> AMP + Pimeloyl-CoA + Diphosphate | cytosol or cell or cytosol | 6.2.1.14 | - | -

Genes: XOO0428, XOO0455, XOO0767, XOO0456, XOO1787